(11Z,14Z)-3-oxoicosa-11,14-dienoyl-CoA + NADPH + H(+) = (3R)-hydroxy-(11Z,14Z)-eicosadienoyl-CoA + NADP(+)
Rhea reaction RHEA:39299

Left side:
- (11Z,14Z)-3-oxoicosa-11,14-dienoyl-CoA [(11Z,14Z)-3-oxoicosa-11,14-dienoyl-CoA(4−)]: CHEBI:74012; formula C41H64N7O18P3S, charge -4; SMILES CCCCC/C=C\C/C=C\CCCCCCCC(=O)CC(=O)SCCNC(=O)CCNC(=O)[C@H](O)C(C)(C)COP(=O)([O-])OP(=O)([O-])OC[C@H]1O[C@@H](n2cnc3c(N)ncnc32)[C@H](O)[C@@H]1OP(=O)([O-])[O-]
- NADPH [NADPH(4−)]: CHEBI:57783; formula C21H26N7O17P3, charge -4; SMILES NC(=O)C1=CN([C@@H]2O[C@H](COP(=O)([O-])OP(=O)([O-])OC[C@H]3O[C@@H](n4cnc5c(N)ncnc54)[C@H](OP(=O)([O-])[O-])[C@@H]3O)[C@@H](O)[C@H]2O)C=CC1
- H(+) [hydron]: CHEBI:15378; formula H, charge 1; SMILES [H+]
Right side:
- (3R)-hydroxy-(11Z,14Z)-eicosadienoyl-CoA [(3R,11Z,14Z)-3-hydroxyicosadienoyl-CoA(4−)]: CHEBI:76408; formula C41H66N7O18P3S, charge -4; SMILES CCCCC/C=C\C/C=C\CCCCCCC[C@@H](O)CC(=O)SCCNC(=O)CCNC(=O)[C@H](O)C(C)(C)COP(=O)([O-])OP(=O)([O-])OC[C@H]1O[C@@H](n2cnc3c(N)ncnc32)[C@H](O)[C@@H]1OP(=O)([O-])[O-]
- NADP(+) [NADP(3−)]: CHEBI:58349; formula C21H25N7O17P3, charge -3; SMILES NC(=O)c1ccc[n+]([C@@H]2O[C@H](COP(=O)([O-])OP(=O)([O-])OC[C@H]3O[C@@H](n4cnc5c(N)ncnc54)[C@H](OP(=O)([O-])[O-])[C@@H]3O)[C@@H](O)[C@H]2O)c1
Reaction SMILES (left to right): CCCCC/C=C\C/C=C\CCCCCCCC(=O)CC(=O)SCCNC(=O)CCNC(=O)[C@H](O)C(C)(C)COP(=O)([O-])OP(=O)([O-])OC[C@H]1O[C@@H](N2C=NC3=C2N=CN=C3N)[C@H](O)[C@@H]1OP(=O)([O-])[O-].NC(=O)C1=CN([C@@H]2O[C@H](COP(=O)([O-])OP(=O)([O-])OC[C@H]3O[C@@H](N4C=NC5=C4N=CN=C5N)[C@H](OP(=O)([O-])[O-])[C@@H]3O)[C@@H](O)[C@H]2O)C=CC1.[H+]>>CCCCC/C=C\C/C=C\CCCCCCC[C@@H](O)CC(=O)SCCNC(=O)CCNC(=O)[C@H](O)C(C)(C)COP(=O)([O-])OP(=O)([O-])OC[C@H]1O[C@@H](N2C=NC3=C2N=CN=C3N)[C@H](O)[C@@H]1OP(=O)([O-])[O-].NC(=O)C1=CC=C[N+]([C@@H]2O[C@H](COP(=O)([O-])OP(=O)([O-])OC[C@H]3O[C@@H](N4C=NC5=C4N=CN=C5N)[C@H](OP(=O)([O-])[O-])[C@@H]3O)[C@@H](O)[C@H]2O)=C1
Status: approved, chemically balanced.
Gene Ontology function: GO:0018454 acetoacetyl-CoA reductase activity
Specific form of: a long-chain (3R)-hydroxyacyl-CoA + NADP(+) = a long-chain 3-oxo-fatty acyl-CoA + NADPH + H(+) (RHEA:87639)

Literature: PMID:12482854
